Lysine degradation in Zymomonas mobilis
Subsystem of Zymomonas mobilis ZM4 (BioModels BIOMD0000001088), a genome-scale metabolic model of Zymomonas mobilis. It holds 2 reactions and 1 gene.
The model assigns no subsystems; reactions are grouped by the KEGG pathway of their KEGG reaction, so a group may be only a fragment of its pathway.

1. spontaneous
   6-Amino-2-oxohexanoate;2-Oxo-6-aminocaproate ⇌ H2O;Water + delta1-Piperideine-2-carboxylate; 1,2-Didehydropiperidine-2-carboxylate; 1-Piperideine-2-carboxylate  (cytoplasm)

2. glutarate-semialdehyde dehydrogenase, EC 1.2.1.20
   H2O;Water + NAD+; NAD; Nicotinamide adenine dinucleotide; DPN; Diphosphopyridine nucleotide; Nadide; beta-NAD+ + 5-Oxopentanoate; Glutarate semialdehyde ⇌ NADH; DPNH; Reduced nicotinamide adenine dinucleotide + 2 H+;Hydron + Glutarate; Glutaric acid; Pentanedioic acid; 1,3-Propanedicarboxylic acid  (cytoplasm)
   Genes: Q5NLN2